Dysregulation of Ca2+ channels and pumps in metabolic diseases
Phosphoinositides and intracellular calcium signaling: novel insights into phosphoinositides and calcium coupling as negative regulators of cellular signaling. Byung-Chul Oh. Exp Mol Med. 2023 Aug;55(8):1702-1712. PMC10474053, F5

Under normal physiological conditions, insulin-stimulated PI3K phosphorylates PI(4,5)P2 to produce PI(3,4,5)P3. PI(3,4,5)P3 recruits PH domain-carrying AKT to the plasma membrane, where activated AKT phosphorylates IP3Rs, reducing intracellular Ca2+ release from the ER. Alternatively, AKT phosphorylates PLN, a critical negative regulator of SERCAs in the ER, thereby promoting SERCA activity and decreasing intracellular Ca2+ levels by transporting Ca2+ from the cytosol to the ER lumen. Under pathological conditions, such as obesity and hyperlipidemia, however, metabolic stress may increase ORAI and IP3R expression, leading to intracellular Ca2+ overload. In the mitochondria, Ca2+ overload correlates with increased ROS levels and decreased ATP production. Reduced ATP production may decrease SERCA and PMCA expression and activity, contributing to the depletion of ER Ca2+ and increasing intracellular Ca2+ and mitochondrial Ca2+ overload. In addition, ER Ca2+ depletion may increase the UPR and ER stress response. Thus, ER Ca2+ depletion and mitochondrial Ca2+ overload may exacerbate intracellular Ca2+ overload. Increased intracellular Ca2+ also decreases autophagosome biogenesis and decreases the autophagy rate. Moreover, increased intracellular Ca2+ activates CnA to dephosphorylate CRTC2, promoting its nuclear translocation, and activates CaMK to phosphorylate FOXO, leading to increased gluconeogenesis in the liver. In metabolic diseases, Ca2+ is released from lysosomes through TRPML (transient receptor potential cation channel, mucolipin subfamily, member), leading to local CnA activation and TFEB dephosphorylation. Dephosphorylated TFEB transcriptionally activates the lysosomal/autophagic pathway. The resulting ER Ca2+ depletion and mitochondrial Ca2+ overload may trigger a vicious cycle of intracellular Ca2+ overload, which contributes to the development of insulin resistance and other metabolic disorders by activating Ca2+-dependent cellular pathways.

Candidate Homo sapiens genes, from OCR of the figure and alias matching: MCU, PLN, STIM1, CRTC2, TFEB
